Candidate Homo sapiens genes, from OCR of the figure and alias matching: MTAP, MAT2A, AHCY, PRMT5

Caption: The methionine metabolic pathway and its key inhibitors. MTAP‐deleted cancers accumulate MTA, which acts as an endogenous inhibitor by binding to PRMT5. Inhibition of MAT2A by AG‐270 suppresses MTAP‐deleted cancers through a synthetic lethality mechanism that further reduces PRMT5 activity by reduction in SAM levels. Pharmacological inhibition of MTAP in tumor models without MTAP deletion using MTDIA induces an MTAP‐depleted state, and the combination of MTDIA with the MAT2A inhibitor AG‐270 exhibits synthetic lethality
Paper: The Landscape of Cancer Metabolism as a Therapeutic Target. Kenji Ohshima, et al. Pathol Int. 2025 Jun 24;75(8). PMC12379188, F6
Pathway figure: Methionine metabolic pathway and its key inhibitors
